# eugenol:NADP+ oxidoreductase (coniferyl ester reducing)
KEGG reaction R10248

## Equation
Coniferyl acetate + NADPH + H+ <=> Eugenol + NADP+ + Acetate

## Compounds
* NADPH (C00005, C21H30N7O17P3)
* NADP+ (C00006, C21H29N7O17P3)
* Acetate (C00033, C2H4O2)
* H+ (C00080, H)
* Eugenol (C10453, C10H12O2)
* Coniferyl acetate (C20225, C12H14O4)

## Substrate-product pairs
* NADPH / NADP+ (RC00001)
* Acetate / Coniferyl acetate (RC00020)
* Eugenol / Coniferyl acetate (RC02844)

## Pathways
* Phenylpropanoid biosynthesis (map00940)

## Enzymes
* eugenol synthase (EC 1.1.1.318)

## Orthologs
* eugenol synthase (EGS1, K17055)

## Cross-references
* RHEA: 24693
